MNXR197881: 3-(4-methylpent-3-en-1-yl)-pent-2-enedioyl-CoA hydro-lyase

Reaction: 3-(4-methylpent-3-en-1-yl)pent-2-enedioyl-CoA (MNXM1371391) + H2O (WATER) = 3-hydroxy-3-(4-methylpent-3-en-1-yl)glutaryl-CoA (MNXM2078)
Mass and charge balanced.
Compounds:
- 3-(4-methylpent-3-en-1-yl)pent-2-enedioyl-CoA (MNXM1371391; chebi:57339), C32H45N7O19P3S, charge -5, SMILES CC(C)=CCC/C(=C\C(=O)SCCNC(=O)CCNC(=O)[C@H](O)C(C)(C)COP(=O)([O-])OP(=O)([O-])OC[C@H]1O[C@@H](N2C=NC3=C2N=CN=C3N)[C@H](O)[C@@H]1OP(=O)([O-])[O-])CC(=O)[O-]
- H2O (WATER; mnx:WATER), H2O, charge 0, SMILES [H]O[H]
- 3-hydroxy-3-(4-methylpent-3-en-1-yl)glutaryl-CoA (MNXM2078; chebi:57341), C32H47N7O20P3S, charge -5, SMILES CC(C)=CCCC(O)(CC(=O)[O-])CC(=O)SCCNC(=O)CCNC(=O)[C@H](O)C(C)(C)COP(=O)([O-])OP(=O)([O-])OC[C@H]1O[C@@H](N2C=NC3=C2N=CN=C3N)[C@H](O)[C@@H]1OP(=O)([O-])[O-]
EC numbers: 4.2.1.57 (isohexenylglutaconyl-CoA hydratase)

The same reaction in each source database:
- KEGG R03493 (3-(4-methylpent-3-en-1-yl)-pent-2-enedioyl-CoA hydro-lyase): 3-Hydroxy-3-(4-methylpent-3-en-1-yl)glutaryl-CoA <=> 3-(4-Methylpent-3-en-1-yl)pent-2-enedioyl-CoA + H2O
- Rhea 24144: 3-hydroxy-3-(4-methylpent-3-en-1-yl)glutaryl-CoA = 3-(4-methylpent-3-en-1-yl)pent-2-enedioyl-CoA + H2O
- ModelSEED rxn02496 (3-(4-methylpent-3-en-1-yl)-pent-2-enedioyl-CoA hydro-lyase; 3-(4-Methylpent-3-en-1-yl)-pent-2-enedioyl-CoA hydro-lyase; 3-hydroxy-3-(4-methylpent-3-en-1-yl)glutaryl-CoA hydro-lyase; 3-hydroxy-3-(4-methylpent-3-en-1-yl)glutaryl-CoA hydro-lyase [3-(4-methylpent-3-en-1-yl)pent-2-enedioyl-CoA-forming]; 3-hydroxy-3-isohexenylglutaryl-CoA-hydrolase; R03493; beta-isohexenylglutaconyl-CoA-hydratase; isohexenylglutaconyl coenzyme A hydratase; isohexenylglutaconyl-CoA hydratase): 3-Hydroxy-3-(4-methylpent-3-en-1-yl)glutaryl-CoA = H2O + Isohexenyl-glutaconyl-CoA
